Protein-Ox-Disulfides (cpd27950) in ModelSEED biochemistry

formula C6H11N3O2R3S2, charge 2; SMILES *[NH2+][C@H]1CSSC[C@@H](C(*)=O)[NH2+]*NC1=O

Synonyms: a protein with a disulfide bond; a protein with oxidized disulfide bonds

MetaCyc Protein-Ox-Disulfides

Formed in:
- Protein-Red-Disulfides <=> 2 H+ + Protein-Ox-Disulfides (rxn19573)
- ATP + peroxiredoxin-(S-hydroxy-S-oxocysteine) + Protein-Red-Disulfides <=> ADP + Phosphate + peroxiredoxin-(S-hydroxycysteine) + Protein-Ox-Disulfides (rxn57113)
- Protein-Red-Disulfides + a [disulfide-bond carrier protein] carrying a disulfide bond <=> Protein-Ox-Disulfides + a [disulfide-bond carrier protein] with reduced L-cysteine residues (rxn57448)
- Protein-Red-Disulfides + a [protein disulfide isomerase] carrying a disulfide bond <=> Protein-Ox-Disulfides + a [protein disulfide isomerase] with reduced L-cysteine residues (rxn58003)
- NAD-P-OR-NOP + Protein-Red-Disulfides <=> H+ + NADH-P-OR-NOP + Protein-Ox-Disulfides (rxn60225)
Consumed in:
- Protein-Ox-Disulfides + Red-Glutaredoxins <=> Ox-Glutaredoxins + Protein-Red-Disulfides (rxn57490)
- 2 GSH + Protein-Ox-Disulfides <=> Protein-Red-Disulfides (rxn58831)
- Phytonadiol + Protein-Ox-Disulfides <=> Vitamin K1 + Protein-Red-Disulfides (rxn59794)
- H2O + Vitamin K1 + Protein-Ox-Disulfides <=> Vitamin K1 oxide + Protein-Red-Disulfides (rxn60151)